hsa-miR-4645-5p
Mus musculus, miRTarBase

Content: experimentally tested microRNA to target interactions; genes are those of the organism named

Weak evidence from HITS-CLIP聽, PMID 24038734 (4):
- Hmox1 (heme oxygenase 1)
- Wars1 (tryptophanyl-tRNA synthetase1)
- Slc35e2 (solute carrier family 35, member E2)
- Samd4 (sterile alpha motif domain containing 4)
